Zur regulon
Psychromonas ingrahamii 37, RegPrecise 3

Biological process: Zinc homeostasis
Effector: Zinc ion, (Zn2+)
Regulator family: FUR
Regulator locus tag: Ping_3179
Regulog: Zur - Psychromonadaceae/Aeromonadales
Regulator type: Transcription factor
Regulation mode: repressor
Size: 1 genes in 1 operons
Method: comparative genomics reconstruction; positions are relative to the first gene's start codon

Regulated operons:
- zip. Sites: TAAGTGTTATATTATAACACTTA at -91 (score 6); TAAGTGTTATAATATAACAAAAT at -52 (score 6.6). Genes: zip (Ping_3634): Predicted zinc transporter, ZIP family.
